The used inhibitors and the signal transduction pathways involved in BDNF and C3 effects on SGN
Potentiation of Brain-Derived Neurotrophic Factor-Induced Protection of Spiral Ganglion Neurons by C3 Exoenzyme/Rho Inhibitor. Jennifer Harre, et al. Front Cell Neurosci. 2021;15:602897. PMC7991574, F6

Schematic illustration of the used inhibitors and the signal transduction pathways involved in BDNF and C3 effects on SGN. The neurotrophin brain-derived neurotrophic factor (BDNF) binds to its high-affinity receptor TrkB and its low-affinity receptor p75NTR. The main interactions of BDNF are depicted in blue and mediate neurite outgrowth and survival. Binding to p75NTR leads to the activation of the JAK/STAT pathway and also of RhoA inducing apoptosis and growth inhibition. C3 inhibits the activity of RhoA which results in the inactivation of the ROCK signaling pathway and diminishes growth inhibition. Rac1 activates the PI3K to activate Akt and thereby enhances neuronal survival. The used inhibitors of this study are depicted in red. Inhibition of Rac1 by NSC23766 and p38 by SB203580 leads to no outgrown neurites in SGN. Wortmannin (inhibition of PI3K) seems also to reduce the survival rate of SGN after combined treatment with C3 and BDNF.

Text mining of the figure suggests these Homo sapiens genes: C3, RHOA, BDNF
